Inhibitor of nuclear factor kappa-B kinase subunit epsilon (gene IKBKE, UniProt Q14164, HMDBP09508, locus 1q32.1); also called I-kappa-B kinase epsilon, IKK-E, IKK-epsilon, IKK-i, IkBKE, Inducible I kappa-B kinase

Organism: Homo sapiens
Type: enzyme
EC: 2.7.11.1, 2.7.11.10
Location: Nucleus; Nucleus; Cytoplasm; PML body
General function: Involved in protein kinase activity
Specific function: Phosphorylates inhibitors of NF-kappa-B thus leading to the dissociation of the inhibitor/NF-kappa-B complex and ultimately the degradation of the inhibitor. May play a special role in the immune response. Protects cells against DNA damage- induced cell death
Domains: Pkinase (PF00069)

Associated metabolites
Adenosine triphosphate; ADP

Gene Ontology
Function: catalytic activity; protein kinase activity; atp binding; adenyl nucleotide binding; binding; transferase activity; transferase activity, transferring phosphorus-containing groups; kinase activity; nucleoside binding; purine nucleoside binding; adenyl ribonucleotide binding
Process: cellular metabolic process; phosphorus metabolic process; phosphate metabolic process; phosphorylation; protein amino acid phosphorylation; metabolic process

References
PMID 15489334, PMID 16710414, PMID 19369195, PMID 8590280, PMID 17344846, PMID 14739303, PMID 16177806, PMID 10882136, PMID 18636086, PMID 20188669, PMID 10421793, PMID 14560022, PMID 16281057